Pan-arthropod analysis reveals somatic piRNAs as an ancestral defence against transposable elements
Pan-arthropod analysis reveals somatic piRNAs as an ancestral defence against transposable elements. Samuel H. Lewis, et al. Nat Ecol Evol. 2018 Jan;2(1):174-181. PMC5732027, F5

Our data suggest that the mechanisms of sRNA pathways have diverged in two key areas. In some lineages, the piRNA pathway is restricted to the germline (e.g., flies), whereas in most others it is active in the soma and the germline (e.g., spiders). Additionally, in some lineages (e.g., spiders), RdRP may synthesize dsRNA from transcripts produced by RNA polymerase II, amplifying the siRNA response.

Candidate Homo sapiens genes, from OCR of the figure and alias matching: AGO3, AGO2, POLI
